Organism: Desulfovibrionales
Source: RegPrecise 3
Regulator type: Transcription factor
Genomes: Desulfovibrio desulfuricans G20 (9 genes); Desulfovibrio vulgaris Hildenborough (11 genes); Desulfovibrio vulgaris str. Miyazaki F (6 genes); Desulfovibrio piger ATCC 29098 (2 genes); Desulfovibrio desulfuricans subsp. desulfuricans str. ATCC 27774 (8 genes); Desulfomicrobium baculatum DSM 4028 (4 genes)
Most common sites: GTCCTGTTTTTCAGAC, GTCCGCTTTTTCAGAC, GTCCTTTTTTTCAGAC, GTCATCTTTTTCTGTC, GTCATCTTTTTCTGAC, ATCCGCTTTTTCAGAC

Regulated gene orthologs, most conserved first:
- lldP (L-lactate permease): 4 of 6 genomes (Dde_3238, DVU3026, DvMF_1861, Dbac_1045)
- glcD (Glycolate dehydrogenase (EC 1.1.99.14), subunit GlcD): 4 of 6 genomes (Dde_3239, DVU3027, DvMF_1862, Dbac_1046)
- glcF (Glycolate oxidase iron-sulfur subunit GlcF): 4 of 6 genomes (Dde_3240, DVU3028, DvMF_1863, Dbac_1047)
- nrfH (Cytochrome c nitrite reductase, small subunit NrfH): 4 of 6 genomes (DVU0624, DvMF_1491, DESPIG_01831, Ddes_0082)
- nrfA (Cytochrome c nitrite reductase, catalytic subunit NrfA): 4 of 6 genomes (DVU0625, DvMF_1490, DESPIG_01830, Ddes_0081)
- pta (Phosphate acetyltransferase (EC 2.3.1.8)): 2 of 6 genomes (Dde_3241, DVU3029)
- ackA (Acetate kinase (EC 2.7.2.1)): 2 of 6 genomes (Dde_3242, DVU3030)
- lldG (Predicted L-lactate dehydrogenase, hypothetical protein subunit YkgG): 2 of 6 genomes (Dde_3244, DVU3032)
- lldEF (Predicted L-lactate dehydrogenase, Fe-S oxidoreductase subunit YkgE / Predicted L-lactate dehydrogenase, Iron-sulfur cluster-binding subunit YkgF): 2 of 6 genomes (Dde_3245, DVU3033)
- por (pyruvate-ferredoxin oxidoreductase): 1 of 6 genomes (DVU3025)

Regulog: DVU0621 - Desulfovibrionales
Biological process: Nitrate and nitrite respiration
Effector: Nitrite
Regulator family: Fis
